Organism: Rickettsia bellii (strain OSU 85-389)

Sub-pathway: lipid IV(A) from (3R)-3-hydroxytetradecanoyl-[acyl-carrier-protein] and UDP-N-acetyl-alpha-D-glucosamine
Step 1 of 6: Acyl-[acyl-carrier-protein]--UDP-N-acetylglucosamine O-acyltransferase, gene lpxA (A1I_01345), UniProt A8GUZ4, EC 2.3.1.129
  a (3R)-hydroxyacyl-[ACP] + UDP-N-acetyl-alpha-D-glucosamine = a UDP-3-O-[(3R)-3-hydroxyacyl]-N-acetyl-alpha-D-glucosamine + holo-[ACP] [RHEA:67812]
  Location: Cytoplasm
  Function: Involved in the biosynthesis of lipid A, a phosphorylated glycolipid that anchors the lipopolysaccharide to the outer membrane of the cell.
  Evidence for the pathway: by sequence model
Step 2 of 6: UDP-3-O-acyl-N-acetylglucosamine deacetylase, gene lpxC (A1I_03890), UniProt A8GWA4, EC 3.5.1.108
  a UDP-3-O-[(3R)-3-hydroxyacyl]-N-acetyl-alpha-D-glucosamine + H2O = a UDP-3-O-[(3R)-3-hydroxyacyl]-alpha-D-glucosamine + acetate [RHEA:67816]
  Cofactors: Zn(2+)
  Evidence for the pathway: by sequence model
Step 6 of 6: Tetraacyldisaccharide 4'-kinase, gene lpxK (A1I_06945), UniProt A8GXU5, EC 2.7.1.130
  a lipid A disaccharide + ATP = a lipid IVA + ADP + H(+) [RHEA:67840]
  Evidence for the pathway: by sequence model

Pathway: lipid IV(A) biosynthesis (glycolipid biosynthesis) in Rickettsia bellii (strain OSU 85-389).
